Organism: Homo sapiens
Source: HPMR, subclass

Members (5):
ADGRE5, CD81, TSPAN4, TSPAN8, TSPAN9

Category: TET3